ARHGAP15 (Homo sapiens): relations recorded in Comparative Toxicogenomics Database
This database curates links between chemicals and genes. Its gene-to-gene pairs are inferred by rule, often only because both genes are linked to the same chemical, so the cited papers may not show a direct effect.

ARHGAP15 has its expression controlled by NOG [PMID 27188386]; PIK3CA [PMID 20453058].
ARHGAP15 is affected by (-)-demecolcine [PMID 23649840]; 4,4'-sulfonyldiphenol [PMID 31601247]; CGP 52608 [PMID 28238834]; N(alpha)-methyl-L-tryptophan [PMID 31054353]; Vincristine [PMID 23649840]; aflatoxin B1 [PMID 30157460]; all-trans-retinoic acid [PMID 33167477]; amiodarone [PMID 19774075]; benzo[a]pyrene [PMID 20064835, 21569818, 27901495]; cadmium atom [PMID 35301059]; carbamazepine [PMID 25979313]; cisplatin [PMID 27594783]; dorsomorphin [PMID 27188386]; ethyl methanesulfonate [PMID 23649840]; formaldehyde [PMID 23649840]; methyl methanesulfonate [PMID 23649840]; methylmercury chloride [PMID 28001369]; nickel atom [PMID 25583101]; p-chloromercuribenzoic acid [PMID 26272509]; panobinostat [PMID 26272509, 27188386]; phenylmercury acetate [PMID 27188386]; theophylline [PMID 18951874]; trichostatin A [PMID 24935251, 26272509, 27188386]; valproic acid [PMID 23179753, 24383497, 24935251, 25979313, 26272509, 27188386 and 1 more].
ARHGAP15 is in a complex with RORA.